Organism: Bacteria and Archaea
Source: COG database 2024

Orthologous groups:
- TadC: Flp/Tad pilus assembly platform protein TadC (COG2064; category extracellular structures; PMID 12010986)
- CpaB: Flp/Tad pilus assembly protein CpaB/RcpC (COG3745; category extracellular structures; PMID 12010986)
- Flp: Flp/Tad pilus pilin protein Flp (COG3847; category extracellular structures; PMID 12010986)
- CpaA: Flp/Tad pilus assembly peptidase CpaA/TadV (COG4960; category extracellular structures; PMID 12010986; PDB 3S0X)
- TadE/TadG: Flp/Tad pilus assembly protein TadE/TadG (TadG includes C-terminal von Willebrand factor A (vWFA) domain) (COG4961; category extracellular structures; PMID 12010986; PDB 7W6B)
- CpaF/TadA: Flp/Tad pilus assembly ATPase CpaF/TadA (COG4962; category extracellular structures; PMID 12010986)
- CpaE/TadZ: Flp/Tad pilus assembly ATPase CpaE/TadZ, contains N-terminal REC/TadZ_N domain (COG4963; category extracellular structures; PMID 12010986; PDB 4LDA)
- CpaC: Flp/Tad pilus assembly secretin CpaC/RcpA (COG4964; category extracellular structures; PMID 12010986)
- TadB: Flp/Tad pilus assembly platform protein TadB (COG4965; category extracellular structures; PMID 12010986)
- TadD: Flp/Tad pilus assembly pilotin TadD, contains TPR repeats (COG5010; category extracellular structures; PMID 12010986; PDB 3WXX)
- TadF: Flp/Tad pilus pilin protein TadF (COG6007; category extracellular structures; PMID 12010986)
- RcpB: Flp/Tad pilus assembly protein RcpB (COG6008; category extracellular structures; PMID 12010986)

Pathway or functional system: Flp/Tad pili
